Octoxynol
Equus caballus, Comparative Toxicogenomics Database, MeSH D017830

Interactions in context:
- Octoxynol inhibits the reaction [[MB protein modified form co-treated with Arachidonic Acid] results in increased metabolism of Oxygen] (PMID 2498331)
- Octoxynol inhibits the reaction [MB protein modified form results in increased oxidation of Arachidonic Acid] (PMID 2498331)
